monoisoamyl-2,3-dimercaptosuccinate
Cavia, Comparative Toxicogenomics Database, MeSH C091888

Interactions in context:
- monoisoamyl-2,3-dimercaptosuccinate inhibits the reaction [sodium arsenite results in decreased expression of ACHE protein] (PMID 23376091)
- monoisoamyl-2,3-dimercaptosuccinate promotes the reaction [Succimer inhibits the reaction [sodium arsenite results in decreased expression of ACHE protein]] (PMID 23376091)
- Succimer promotes the reaction [monoisoamyl-2,3-dimercaptosuccinate inhibits the reaction [sodium arsenite results in decreased expression of ACHE protein]] (PMID 23376091)
- monoisoamyl-2,3-dimercaptosuccinate inhibits the reaction [sodium arsenite results in increased expression of BAX mRNA] (PMID 18163546, 23376091)
- Succimer promotes the reaction [monoisoamyl-2,3-dimercaptosuccinate inhibits the reaction [sodium arsenite results in increased expression of BAX mRNA]] (PMID 18163546, 23376091)
- [monoisoamyl-2,3-dimercaptosuccinate co-treated with Succimer] inhibits the reaction [sodium arsenite results in decreased expression of BCL2 mRNA] (PMID 18163546)
- monoisoamyl-2,3-dimercaptosuccinate inhibits the reaction [sodium arsenite results in decreased expression of BCL2 mRNA] (PMID 18163546, 23376091)
- Succimer promotes the reaction [monoisoamyl-2,3-dimercaptosuccinate inhibits the reaction [sodium arsenite results in decreased expression of BCL2 mRNA]] (PMID 23376091)
- monoisoamyl-2,3-dimercaptosuccinate inhibits the reaction [sodium arsenite results in increased activity of CASP3 protein] (PMID 18163546, 23376091)
- Succimer promotes the reaction [monoisoamyl-2,3-dimercaptosuccinate inhibits the reaction [sodium arsenite results in increased activity of CASP3 protein]] (PMID 18163546, 23376091)
- monoisoamyl-2,3-dimercaptosuccinate inhibits the reaction [sodium arsenite results in increased expression of MAOA protein] (PMID 23376091)
- monoisoamyl-2,3-dimercaptosuccinate promotes the reaction [Succimer inhibits the reaction [sodium arsenite results in increased expression of MAOA protein]] (PMID 23376091)
- Succimer promotes the reaction [monoisoamyl-2,3-dimercaptosuccinate inhibits the reaction [sodium arsenite results in increased expression of MAOA protein]] (PMID 23376091)

Effects on cell and tissue processes:
- monoisoamyl-2,3-dimercaptosuccinate inhibits the reaction [sodium arsenite results in increased nitric oxide biosynthetic process], in Brain (PMID 23376091)
- Succimer promotes the reaction [monoisoamyl-2,3-dimercaptosuccinate inhibits the reaction [sodium arsenite results in increased nitric oxide biosynthetic process]], in Brain (PMID 23376091)
- monoisoamyl-2,3-dimercaptosuccinate inhibits the reaction [sodium arsenite results in increased reactive oxygen species metabolic process], in Brain (PMID 23376091)
- monoisoamyl-2,3-dimercaptosuccinate inhibits the reaction [sodium arsenite results in increased reactive oxygen species metabolic process], in Brain, Neurons, Cells, Cultured (PMID 23376091)
- monoisoamyl-2,3-dimercaptosuccinate promotes the reaction [Succimer inhibits the reaction [sodium arsenite results in increased reactive oxygen species metabolic process]], in Brain (PMID 23376091)
- monoisoamyl-2,3-dimercaptosuccinate promotes the reaction [Succimer inhibits the reaction [sodium arsenite results in increased reactive oxygen species metabolic process]], in Brain, Neurons, Cells, Cultured (PMID 23376091)
- Succimer promotes the reaction [monoisoamyl-2,3-dimercaptosuccinate inhibits the reaction [sodium arsenite results in increased reactive oxygen species metabolic process]], in Brain (PMID 23376091)
- Succimer promotes the reaction [monoisoamyl-2,3-dimercaptosuccinate inhibits the reaction [sodium arsenite results in increased reactive oxygen species metabolic process]], in Brain, Neurons, Cells, Cultured (PMID 23376091)
- monoisoamyl-2,3-dimercaptosuccinate inhibits the reaction [sodium arsenite affects regulation of mitochondrial membrane potential], in Brain (PMID 23376091)
- Succimer promotes the reaction [monoisoamyl-2,3-dimercaptosuccinate inhibits the reaction [sodium arsenite affects regulation of mitochondrial membrane potential]], in Brain (PMID 23376091)
